Reaction: 1,2-Diacyl-sn-glycerol (1-hexadecanoyl,2-(9Z)-octadecenoyl, 16:0/18:1(9Z)) (MNXM145574) + 1-octadecanoyl,2-(9Z)-octadecenoyl-sn-glycerol 3-phosphate (MNXM145678) = Triacylglycerol (16:0/18:1(9Z)/18:1(9Z)) (MNXM728557) + 1-octadecanoyl-sn-glycero-3-phosphate (MNXM734212)
Not balanced or not checked.
Compounds:
- 1,2-Diacyl-sn-glycerol (1-hexadecanoyl,2-(9Z)-octadecenoyl, 16:0/18:1(9Z)) (MNXM145574; biggM:12dgr1601819Z)
- 1-octadecanoyl,2-(9Z)-octadecenoyl-sn-glycerol 3-phosphate (MNXM145678; biggM:pa1801819Z)
- Triacylglycerol (16:0/18:1(9Z)/18:1(9Z)) (MNXM728557; seedM:cpd30572)
- 1-octadecanoyl-sn-glycero-3-phosphate (MNXM734212; chebi:74565), C21H41O7P, charge -2, SMILES CCCCCCCCCCCCCCCCCC(=O)OC[C@@H](O)COP(=O)([O-])[O-]

The same reaction in each source database:
- ModelSEED: 1,2-Diacyl-sn-glycerol (1-hexadecanoyl,2-(9Z)-octadecenoyl, 16:0/18:1(9Z)) + 1-octadecanoyl,2-(9Z)-octadecenoyl-sn-glycerol 3-phosphate = 1-octadecanoyl-sn-glycerol 3-phosphate + Triacylglycerol (16:0/18:1(9Z)/18:1(9Z))

Names: phospholipid: diacylglycerol acyltransferase (18:1(9Z)); R_PLDAGAT1601819Z1819Z2

Source identifiers: ModelSEED rxn35036
MetaNetX MNXR180795
